MNXR168698: reaction in the MetaNetX namespace

Reaction: N-tetradecanoyl-1,2-di-(9Z-octadecenoyl)-sn-glycero-3-phosphoethanolamine (MNXM146744) + H2O (WATER) = H(+) (MNXM1) + N-tetradecanoylethanolamine (MNXM62840) + 1,2-di-(9Z-octadecenoyl)-sn-glycero-3-phosphate (MNXM737147)
Mass and charge balanced.
Compounds:
- N-tetradecanoyl-1,2-di-(9Z-octadecenoyl)-sn-glycero-3-phosphoethanolamine (MNXM146744; chebi:85293), C55H103NO9P, charge -1, SMILES CCCCCCCC/C=C\CCCCCCCC(=O)OC[C@H](COP(=O)([O-])OCCNC(=O)CCCCCCCCCCCCC)OC(=O)CCCCCCC/C=C\CCCCCCCC
- H2O (WATER; mnx:WATER), H2O, charge 0, SMILES [H]O[H]
- H(+) (MNXM1; mnx:PROTON), H, charge 1, SMILES [H+]
- N-tetradecanoylethanolamine (MNXM62840; chebi:85262), C16H33NO2, charge 0, SMILES CCCCCCCCCCCCCC(=O)NCCO
- 1,2-di-(9Z-octadecenoyl)-sn-glycero-3-phosphate (MNXM737147; chebi:74546), C39H71O8P, charge -2, SMILES CCCCCCCC/C=C\CCCCCCCC(=O)OC[C@H](COP(=O)([O-])[O-])OC(=O)CCCCCCC/C=C\CCCCCCCC

The same reaction in each source database:
- Rhea 45552: N-tetradecanoyl-1,2-di-(9Z-octadecenoyl)-sn-glycero-3-phosphoethanolamine + H2O = N-tetradecanoylethanolamine + 1,2-di-(9Z-octadecenoyl)-sn-glycero-3-phosphate + H(+)
